hydron
Type: small molecule
Organism: Homo sapiens
Identifier: ChEBI:15378

Curated causal relations that act on it:
BDH1 (D-beta-hydroxybutyrate dehydrogenase, mitochondrial) up-regulates the quantity of hydron (small molecule) by chemical modification.
  Evidence (PMID 40562122; Homo sapiens): β-Hydroxybutyrate dehydrogenase 1 (BDH1), a short-chain dehydrogenase located in the inner mitochondrial membrane, has been extensively studied for its critical role in ketone body metabolism. BDH1 catalyzes the interconversion between beta-hydroxybutyric acid (β-HB) and acetoacetic acid (AcAc)

BDH2 (Dehydrogenase/reductase SDR family member 6) up-regulates the quantity of hydron (small molecule) by chemical modification.
  Evidence (PMID 16380372; Homo sapiens): Human DHRS6 is a previously uncharacterized member of the short chain dehydrogenases/reductase family and displays significant homologies to bacterial hydroxybutyrate dehydrogenases. Substrate screening reveals sole NAD+-dependent conversion of (R)-hydroxybutyrate to acetoacetate with Km values of about 10 mm, consistent with plasma levels of circulating ketone bodies in situations of starvation or ketoacidosis.

BDH1 (D-beta-hydroxybutyrate dehydrogenase, mitochondrial) down-regulates the quantity of hydron (small molecule) by chemical modification.
  Evidence (PMID 40562122; Homo sapiens): β-Hydroxybutyrate dehydrogenase 1 (BDH1), a short-chain dehydrogenase located in the inner mitochondrial membrane, has been extensively studied for its critical role in ketone body metabolism. BDH1 catalyzes the interconversion between beta-hydroxybutyric acid (β-HB) and acetoacetic acid (AcAc)